Pathway figure: TP53 Pathway Inactivation in Embryonic and Somatic Cells—Relevance for Understanding (Germ Cell) Tumorigenesis
Paper: Mechanisms of TP53 Pathway Inactivation in Embryonic and Somatic Cells—Relevance for Understanding (Germ Cell) Tumorigenesis. Dennis M. Timmerman, et al. Int J Mol Sci. 2021 May;22(10):5377. PMC8161298, F4

Caption: A schematic overview representing the favored mechanism of P53 activation in embryonic cells and somatic cells. DNA damage, both in embryonic (blue) and somatic (black) cells, will induce P53 activation. To protect genomic integrity, embryonic cells favor apoptosis over DNA repair. Conversely, somatic cells preferentially engage in cell cycle arrest and DNA repair; however, if DNA damage persists, these cells will enter apoptosis or become senescent. Furthermore, telomere dysfunction and oncogene activation are other means to activate P53 signaling (mostly in somatic cells). In addition to apoptosis, P53 activation and its downstream pathways can result in autophagy, senescence, and cell cycle arrest.
